MNXR96627: CEPTE 18 2 20 4

Reaction: CMP + Pe hs 18 2 20 4 = CDP-ethanolamine + Dag hs 18 2 20 4
Not balanced or not checked.

The same reaction in each source database:
- BiGG CEPTE_18_2_20_4 (CEPTE 18 2 20 4): CMP C9H12N3O8P + H+ + Pe hs 18 2 20 4[c] = CDPethanolamine C11H19N4O11P2 + Dag hs 18 2 20 4[c]
